Organism: Homo sapiens
Source: HGNC, mainclass

Members (3):
1. SGSM1, SGSM2, SGSM3

Category: Small G protein signaling modulators